cis-calamenene related sesquiterpenoids biosynthesis

Source: MetaCyc pathway diagram

Processes:
1. (2E,6E)-farnesyl diphosphate => cis-muurola-3,5-diene + diphosphate
   catalysed by: cis-muuroladiene synthase
2. (2E,6E)-farnesyl diphosphate => diphosphate + cis-muurola-4(14),5-diene
   catalysed by: cis-muuroladiene synthase

Identifier: PWY-6128
